Nudt16l1: innate immunity interactions
Curated in InnateDB. Organism: Mus musculus.

Eed interacts with Nudt16l1 (physical association). coimmunoprecipitation, stem cell, embryo, PMID 24457600; affinity chromatography technology, PMID 24457600